MNXR163125: Transport of Thromboxane B2

Reaction: thromboxane B2 (MNXM1104004) [side 1] + H(+) (MNXM1) [side 2] + ADP (MNXM40333) [side 2] + phosphate (MNXM9) [side 2] = thromboxane B2 (MNXM1104004) [side 2] + ATP (MNXM3) [side 2] + H2O (WATER) [side 2]
Mass and charge balanced. Transport between compartments.
Compounds:
- thromboxane B2 (MNXM1104004; chebi:90696), C20H33O6, charge -1, SMILES CCCCC[C@H](O)/C=C/[C@H]1OC(O)C[C@H](O)[C@@H]1C/C=C\CCCC(=O)[O-]
- H(+) (MNXM1; mnx:PROTON), H, charge 1, SMILES [H+]
- ADP (MNXM40333; chebi:456216), C10H12N5O10P2, charge -3, SMILES NC1=NC=NC2=C1N=CN2[C@@H]1O[C@H](COP(=O)([O-])OP(=O)([O-])[O-])[C@@H](O)[C@H]1O
- phosphate (MNXM9; chebi:43474), HO4P, charge -2, SMILES [H]OP(=O)([O-])[O-]
- ATP (MNXM3; chebi:30616), C10H12N5O13P3, charge -4, SMILES NC1=NC=NC2=C1N=CN2[C@@H]1O[C@H](COP(=O)([O-])OP(=O)([O-])OP(=O)([O-])[O-])[C@@H](O)[C@H]1O
- H2O (WATER; mnx:WATER), H2O, charge 0, SMILES [H]O[H]

The same reaction in each source database:
- BiGG TXB2t (Transport of Thromboxane B2): ADP C10H12N5O10P2 [cytosol] + H+ [cytosol] + Phosphate [cytosol] + Thromboxane B2 cytosol [extracellular] = ATP C10H12N5O13P3 [cytosol] + H2O H2O [cytosol] + Thromboxane B2 cytosol [cytosol]
- VMH TXB2t: Water [cytosol] + ATP [cytosol] + Thromboxane B2 [cytosol] => h [cytosol] + ADP [cytosol] + hydrogenphosphate [cytosol] + Thromboxane B2 [extracellular]
